Organism: Homo sapiens
Source: CollecTRI2
Regulator class: other regulator or complex
Content: signed links from curated resources and from text mining of abstracts (ExTRI2); counts in brackets are statements of an increase or a decrease

Targets with no sign in the literature, given a positive sign by the database's default rules (2):
- MMP9 (matrix metallopeptidase 9): TRRUST; PMID 19724058
- MYL9 (myosin light chain 9): TRRUST; PMID 19724058

Regulator: MAL (mal, T cell differentiation protein (MAL blood group))
